A KEGG ortholog group

Functional classification
KEGG Orthology (KO) > Brite Hierarchies > Protein families: signaling and cellular processes > Transporters
Transporters > Other transporters > Pores ion channels

The ortholog described above: transmembrane protein 120
KEGG ortholog K26608
Symbol: TMEM120

Genes in model organisms
Homo sapiens (human): TMEM120B, TMEM120A
Mus musculus (house mouse): Tmem120a, Tmem120b
Drosophila melanogaster (fruit fly): CG32795
Caenorhabditis elegans (nematode): tmem-120
Arabidopsis thaliana (thale cress): AT1G33230, AT4G10430
Rattus norvegicus (rat): Tmem120a, Tmem120b
Danio rerio (zebrafish): tmem120aa, tmem120ab, tmem120b
Oryza sativa japonica (Japanese rice): 4328022, 9266786

Cross-references
TC: 1.A.119.1

References
Batrakou DG et al. TMEM120A and B: Nuclear Envelope Transmembrane Proteins Important for Adipocyte Differentiation. PLoS One 10:e0127712 (2015) doi:10.1371/journal.pone.0127712
Beaulieu-Laroche L et al. TACAN Is an Ion Channel Involved in Sensing Mechanical Pain. Cell 180:956-967.e17 (2020) doi:10.1016/j.cell.2020.01.033
